MIBiG BGC0000852: ectoine

Organism: Sporosarcina pasteurii (NCBI taxon 1474)
Biosynthetic class: other
Locus: AF316874.1
Annotation: completeness unknown, quality questionable.

Compounds
- ectoine: C6H10N2O2, 142.0742 Da; SMILES CC1=NCC[C@H](N1)C(=O)O; bioactivity: osmolytic; database ids pubchem:126041

Genes, in cluster order
- ectA (AAK12083.1; 180 aa, + strand): EctA
- ectB (AAK12084.1; 426 aa, + strand): EctB. predicted role: biosynthetic, additional; domain order Aminotran_3
- ectC (AAK12085.1; 134 aa, + strand): EctC. predicted role: biosynthetic; domains ectoine_synt

References: PMID 11823218